A biochemical reaction

## Equation
4-Aminobutanoate + Acetate <=> 4-Acetamidobutanoate + H2O

## Compounds
* H2O (C00001, H2O)
* Acetate (C00033, C2H4O2)
* 4-Aminobutanoate (C00334, C4H9NO2)
* 4-Acetamidobutanoate (C02946, C6H11NO3)

## Substrate-product pairs
* 4-Aminobutanoate / 4-Acetamidobutanoate (RC00096)
* Acetate / 4-Acetamidobutanoate (RC00300)

## Pathways
* Arginine and proline metabolism (map00330)
* Metabolic pathways (map01100)

## Modules
* GABA biosynthesis, eukaryotes, putrescine => GABA (M00135)

Name of this reaction: 4-acetamidobutanoate amidohydrolase
KEGG reaction R01987

## Enzymes
* 4-acetamidobutyrate deacetylase (EC 3.5.1.63)

## Cross-references
* RHEA: 15900 18904
